# mitogen-activated protein kinase organizer 1
KEGG ortholog K13124
Symbol: MORG1

[Functional classification]
* KEGG Orthology (KO) > Brite Hierarchies > Protein families: genetic information processing > Spliceosome
* Spliceosome > Complex C > Other components > Complex C specific factors

[Genes in model organisms]
* Homo sapiens (human): WDR83
* Mus musculus (house mouse): Wdr83
* Drosophila melanogaster (fruit fly): CG4935
* Caenorhabditis elegans (nematode): wdr-83
* Arabidopsis thaliana (thale cress): AT5G64730
* Rattus norvegicus (rat): Wdr83
* Danio rerio (zebrafish): wdr83
* Schizosaccharomyces pombe (fission yeast): wdr83
* Oryza sativa japonica (Japanese rice): 4329605

[References]
* Vomastek T et al. Modular construction of a signaling scaffold: MORG1 interacts with components of the ERK cascade and links ERK signaling to specific agonists. Proc Natl Acad Sci U S A 101:6981-6 (2004) doi:10.1073/pnas.0305894101
